Source: MetaCyc pathway diagram

Processes:
1. (1S,2R)-1-C-(indol-3-yl)glycerol 3-phosphate <=> indole + D-glyceraldehyde 3-phosphate
   catalysed by: IGL; TrpA (inhibited by indolepropanol phosphate); BX1; TrpA
2. H+ + O2 + NAD(P)H + indole => H2O + NAD(P)+ + indolin-2-one
   catalysed by: BX2
3. H+ + NAD(P)H + indolin-2-one + O2 => H2O + NAD(P)+ + 3-hydroxyindolin-2-one
   catalysed by: BX3
4. 3-hydroxyindolin-2-one + O2 + NAD(P)H + H+ => H2O + NAD(P)+ + HBOA
   catalysed by: BX4
5. O2 + NAD(P)H + HBOA => DIBOA + H2O + NAD(P)+
   catalysed by: BX5
6. UDP-α-D-glucose + DIBOA => DIBOA-Glc + UDP
   catalysed by: DIBOA 2-D-glucosyltransferase

The pathway described above is: DIBOA-glucoside biosynthesis

Identifier: PWY-6949
